Class: enzyme

Ligands:
1. Approved drug: miglustat (inhibitor, inhibition; pKi 5.1; human)
2. T-690 (inhibitor, inhibition; pIC50 7.8; human; PMID 35188773)
3. nizubaglustat (inhibitor, inhibition; pIC50 8.6; human; PMID 25250725)
4. venglustat (inhibitor, inhibition; pIC50 5.3; human)

Target: UDP-glucose ceramide glucosyltransferase
Family: Ceramide glucosyltransferase
Genes: human UGCG; mouse Ugcg; rat Ugcg